Organism: Azoarcus olearius

Sub-pathway: riboflavin from 2-hydroxy-3-oxobutyl phosphate and 5-amino-6-(D-ribitylamino)uracil
Step 1 of 2: 6,7-dimethyl-8-ribityllumazine synthase, gene ribH (azo0318), UniProt A1K280, EC 2.5.1.78
  (2S)-2-hydroxy-3-oxobutyl phosphate + 5-amino-6-(D-ribitylamino)uracil = 6,7-dimethyl-8-(1-D-ribityl)lumazine + phosphate + 2 H2O + H(+) [RHEA:26152]
  Function: Catalyzes the formation of 6,7-dimethyl-8-ribityllumazine by condensation of 5-amino-6-(D-ribitylamino)uracil with 3,4-dihydroxy-2-butanone 4-phosphate. This is the penultimate step in the biosynthesis of riboflavin.
  Evidence for the pathway: by sequence model

Pathway: riboflavin biosynthesis (cofactor biosynthesis) in Azoarcus olearius.
